dTDP-3-oxo-3,4,6-trideoxy-alpha-D-glucopyranose (cpd24039) in ModelSEED biochemistry

formula C16H22N2O14P2, charge -2, mass 530.0; SMILES Cc1cn([C@H]2C[C@H](O)[C@@H](COP(=O)([O-])OP(=O)([O-])O[C@H]3O[C@H](C)CC(=O)[C@H]3O)O2)c(=O)[nH]c1=O; InChIKey RZMOCWAVIGQAOB-DIRLFQLBSA-L

Synonyms: dTDP-3-dehydro-4,6-deoxy-alpha-D-glucose

MetaCyc CPD-13777

Formed in:
- 2-Oxoglutarate + dTDP-3-amino-3,4,6-trideoxy-alpha-D-glucopyranose <=> L-Glutamate + dTDP-3-oxo-3,4,6-trideoxy-alpha-D-glucopyranose (rxn23168, EC 2.6.1.-, 2.6.1.106)
- S-Adenosyl-L-methionine + dTDP-4-amino-4,6-dideoxy-D-glucose + Donor-H2 <=> NH3 + L-Methionine + H+ + 5'-Deoxyadenosine + Acceptor + dTDP-3-oxo-3,4,6-trideoxy-alpha-D-glucopyranose (rxn23169, EC 4.3.1.-, 4.3.1.30)